Biomass synthesis in Limosilactobacillus fermentum ATCC 14931
Subsystem of Koduru2022 - Lactobacillus fermentum ATCC 14931 (BioModels MODEL2210190004), a genome-scale metabolic model of Limosilactobacillus fermentum ATCC 14931. It holds 3 reactions.

1. protein synthesis_LFE belonging to biomass version 6.0
   0.09719 L-Alanyl-tRNA(Ala) + 0.04006 L-Arginyl-tRNA(Arg) + 0.04306 L-Asparaginyl-tRNA(Asn) + 0.07372 L-Aspartyl-tRNA(Asp) + 0.306 ATP + 0.003966 L-Cysteinyl-tRNA(Cys) + 0.036055 L-Glutaminyl-tRNA(Gln) + 0.07338 L-Glutamyl-tRNA(Glu) + 0.0807 Glycyl-tRNA(Gly) + 2 GTP + 2.306 H2O + 0.02096 L-Histidyl-tRNA(His) + 0.0604 L-Isoleucyl-tRNA(Ile) + 0.07752 L-Leucyl-tRNA(Leu) + 0.06907 L-Lysine-tRNA (Lys) + 0.0271 L-Methionyl-tRNA (Met) + 0.033 L-Phenylalanyl-tRNA(Phe) + 0.0373 L-Prolyl-tRNA(Pro) + 0.04622 L-Seryl-tRNA(Ser) + 0.05754 L-Threonyl-tRNA(Thr) + 0.00742 L-Tryptophanyl-tRNA(Trp) + 0.03032 L-Tyrosyl-tRNA(Tyr) + 0.085 L-Valyl-tRNA(Val) → PROT_LFE + 0.306 ADP + 2 GDP + 2.306 H+ + 2.306 Phosphate + 0.09719 tRNA(Ala) + 0.04006 tRNA(Arg) + 0.04306 tRNA(Asn) + 0.07372 tRNA(Asp) + 0.003966 tRNA(Cys) + 0.109435 tRNA (Glu) + 0.0807 tRNA(Gly) + 0.02096 tRNA(His) + 0.0604 tRNA(Ile) + 0.07752 tRNA(Leu) + 0.06907 tRNA(Lys) + 0.0271 tRNA(Met) + 0.033 tRNA(Phe) + 0.0373 tRNA(Pro) + 0.04622 tRNA(Ser) + 0.05754 tRNA(Thr) + 0.00742 tRNA(Trp) + 0.03032 tRNA(Tyr) + 0.085 tRNA(Val)  (cytoplasm)

2. DNA synthesis,  LPL specific
   1.37 ATP + 0.25 dATP + 0.25 dCTP + 0.25 dGTP + 0.25 dTTP + 1.37 H2O → DNA_LFE + 1.37 ADP + 1.37 H+ + 1.37 Phosphate + Diphosphate  (cytoplasm)

3. RNA synthesis, L.plantarum specific
   0.66 ATP + 0.2 CTP + 0.32 GTP + 0.4 H2O + 0.22 UTP → 0.01 RNA_LFE + 0.4 ADP + 0.4 H+ + 0.4 Phosphate + Diphosphate  (cytoplasm)